A biochemical reaction

Equation:
2 Reduced rubredoxin + NAD+ + H+ <=> 2 Oxidized rubredoxin + NADH

Compounds:
  NAD+ (C00003, C21H28N7O14P2)
  NADH (C00004, C21H29N7O14P2)
  H+ (C00080, H)
  Reduced rubredoxin (C00340)
  Oxidized rubredoxin (C00435)

Substrate-product pairs:
  NAD+ / NADH (RC00001)

Pathways:
  Fatty acid degradation (map00071)

This reaction is rubredoxin:NAD+ oxidoreductase.
KEGG reaction R02000

Enzymes:
  rubredoxin---NAD+ reductase (EC 1.18.1.1)
  ferredoxin---NAD+ reductase (EC 1.18.1.3)
  rubredoxin---NAD(P)+ reductase (EC 1.18.1.4)

Orthologs:
  3-phenylpropionate/trans-cinnamate dioxygenase ferredoxin reductase component (hcaD, K00529): E. coli hcaD
  rubredoxin---NAD(P)+ reductase (nroR, K00530)
  rubredoxin---NAD+ reductase (rubB, alkT, K05297)
  rubredoxin---NAD+ reductase (alkT, K21738)
  rubredoxin---NAD+ reductase (nroR, K22567)

Cross-references:
  RHEA: 18600
